Pathway: L-serine biosynthesis
Organism: Klebsiella variicola (strain 342) (Klebsiella pneumoniae)

Class: Amino-acid biosynthesis

Sub-pathway: L-serine from 3-phospho-D-glycerate
Step 2 of 3: Phosphoserine aminotransferase, gene serC (KPK_3624), UniProt B5XY88, EC 2.6.1.52
  O-phospho-L-serine + 2-oxoglutarate = 3-phosphooxypyruvate + L-glutamate [RHEA:14329]
  4-(phosphooxy)-L-threonine + 2-oxoglutarate = (R)-3-hydroxy-2-oxo-4-phosphooxybutanoate + L-glutamate [RHEA:16573]
  Cofactors: pyridoxal 5'-phosphate
  Location: Cytoplasm
  Evidence for the pathway: by sequence model
